(Glc)2 (GlcNAc)2 (Man)5
KEGG glycan G01281

Properties:
- Mass: 1559.4
- Composition: (Glc)2 (GlcNAc)2 (Man)5

Cross-references:
- CCSD
- GlyTouCan: G27929ZE
- JCGGDB: JCGG-STR028028
